Organism: Mycobacterium tuberculosis H37Rv
Source: CoryneRegNet 7

Repressed targets (4):
- PPE3 (Rv0280), PPE family protein PPE3: site AATGAAAATCATGTTCATC, experimental (Minch et al. 2015), PMID 25581030
- Rv2990c, hypothetical protein: site GATATTCATTTTCA, experimental (Minch et al. 2015), PMID 25581030
- PE15 (Rv1386), PE family protein PE15: site ATGATATTCATATTC, experimental (Minch et al. 2015), PMID 25581030
Operon starting at Rv2052c
  - Rv2059, hypothetical protein: site GATGACAATCATGTTCATC, experimental (Minch et al. 2015), PMID 25581030

Regulon: zur regulon
Regulator gene: Rv2359, zinc uptake regulation protein
